Pathway figure: Ubiquitin-proteasome pathway and interaction between PTDC-ATO and Pirh2
Paper: Pyrrolidine Dithiocarbamate Facilitates Arsenic Trioxide Against Pancreatic Cancer via Perturbing Ubiquitin-Proteasome Pathway. Simin Yu, et al. Cancer Manag Res. 2020;12:13149-13159. PMC7764808, F6

Caption: Schematic representation of ubiquitin-proteasome pathway and interaction between PTDC-ATO and Pirh2. (A) The human Ub conjugates to target protein by catalyzation of ubiquitin-protein ligases, and then subjects to degradation by 26S proteasomes. (B) The left, the structure of PDTC-As (III) complex; the right, the secondary sequence organization of the CHY-zinc-finger/RING-finger domain of Pirh2 protein; and the formula shows a dynamic balance between PDTC-As (III) and finger domain motifs via metal ion-exchange.
